NAD salvage pathway IV (from nicotinamide riboside) (MetaCyc pathway; reactions matched in BKMS-react)

1. ATP + 1-(beta-D-ribofuranosyl)-nicotinamide = ADP + beta-nicotinamide D-ribonucleotide
   enzyme: nicotinate riboside kinase (EC 2.7.1.173) [Homo sapiens NMRK1, NMRK2; Mus musculus Nmrk1, Nmrk2; Saccharomyces cerevisiae S288C NRK1]; ribosylnicotinamide kinase (EC 2.7.1.22) [Homo sapiens NMRK1, NMRK2; Mus musculus Nmrk1, Nmrk2; Saccharomyces cerevisiae S288C NRK1; Escherichia coli K-12 nadR]
   note: natural substrates
   ids: KEGG R02324; MetaCyc RIBOSYLNICOTINAMIDE-KINASE-RXN; SABIO-RK 2280; BRENDA BR47762
2. ATP + nicotinamide ribonucleotide = diphosphate + NAD+
   enzyme: ribosylnicotinamide kinase (EC 2.7.1.22) [Homo sapiens NMRK1, NMRK2; Mus musculus Nmrk1, Nmrk2; Saccharomyces cerevisiae S288C NRK1; Escherichia coli K-12 nadR]; nicotinamide-nucleotide adenylyltransferase (EC 2.7.7.1) [Homo sapiens NMNAT1, NMNAT2, NMNAT3; Mus musculus Nmnat1, Nmnat2, Nmnat3; Saccharomyces cerevisiae S288C NMA1, NMA2, POF1; Escherichia coli K-12 nadR; Arabidopsis thaliana NMNAT]; nicotinate-nucleotide adenylyltransferase (EC 2.7.7.18) [Homo sapiens NMNAT1, NMNAT2, NMNAT3; Mus musculus Nmnat1, Nmnat2, Nmnat3; Saccharomyces cerevisiae S288C NMA1, NMA2; Escherichia coli K-12 nadD; Arabidopsis thaliana NMNAT; Bacillus subtilis subsp. subtilis str. 168 nadD]
   note: natural substrates
   ids: KEGG R00137; MetaCyc 2.7.7.1-RXN; SABIO-RK 706; BRENDA BR47858
Gene names in square brackets are Swiss-Prot proteins with that EC number.